# The Transient Receptor Potential Ca2+/Cation Channel (TRP-CC) Family (TC 1.A.4) (part 2 of 4)

Transporter Classification Database family. Class 1: Channels/Pores; subclass 1.A: α-Type Channels. Superfamily: VIC Superfamily. 75 transport systems.

1.A.4.2.9  The temperature (heat; >39°C)-sensitive, capsaicin-insensitive receptor cation-selective channel, TRPV3 or TRL3 (may form heterooligomers with VR1 (TRPV1; TC #1.A.4.2.1)). Incensole acetate, an incense component, elicits psychoactivity by activating TRPV3 channels in the brain (Moussaieff et al., 2008). TRPV3 is activated by synthetic small-molecule chemicals and natural compounds from plants as well as warm temperatures. Its function is regulated by a variety of physiological factors including extracellular divalent cations and acidic pH, intracellular ATP, membrane voltage, and arachidonic acid. It shows a broad expression pattern in both neuronal and non-neuronal tissues including epidermal keratinocytes, epithelial cells in the gut, endothelial cells in blood vessels, and neurons in dorsal root ganglia and the CNS. TRPV3 null mice exhibit abnormal hair morphogenesis and compromised skin barrier function, and it may play critical roles in inflammatory skin disorders, itch, and pain sensation (Luo and Hu 2014). TRPV3 gating involves large rearrangements at the cytoplasmic inter-protomer interface, and this motion triggers coupling between cytoplasmic and transmembrane domains, priming the channel for opening (Zubcevic et al. 2019). Mutations in TRPV3 cause painful focal plantar keratoderma (Peters et al. 2020). TRPV3 is a temperature-sensitive, nonselective cation channel expressed prominently in skin keratinocytes that plays important roles in hair morphogenesis and maintenance of epidermal barrier function. Mechanisms of proton inhibition and sensitization have been discussed (Wang et al. 2021). Mechanisms of proton inhibition and sensitization of TRPV3 have been considered (Wang et al. 2021). TRPV3 is predominantly expressed in skin keratinocytes and has been implicated in cutaneous sensation and associated with numerous skin pathologies and cancers. TRPV3 is inhibited by the natural coumarin derivative osthole, an active ingredient of Cnidium monnieri, which has been used in traditional Chinese medicine for the treatment of various human diseases. Neuberger et al. 2021 presented cryo-EM structures of TRPV3 in complex with osthole, revealing two types of osthole binding sites in the transmembrane region of TRPV3 that coincide with the binding sites of agonist 2-APB. Osthole binding converts the channel pore into a previously unidentified conformation with a widely open selectivity filter and closed intracellular gate. The structures provide insight into competitive inhibition of TRPV3 by osthole (Neuberger et al. 2021). Scutellarein attenuates atopic dermatitis by selectively inhibiting TRP Vanilloid 3 (Wang et al. 2022). TRPV3 involvement in itching, heat pain, hair development, and TRPV3-related skin diseases has been reviewed (Guo et al. 2023). Temperature-sensitive contact modes allosterically gate TRPV3 (Burns et al. 2023). More than 210 structures from more than 20 different TRP channels have been determined, and all are tetramers. TrpV3 exhibits the pore-dilation phenomenon, whereby prolonged activation leads to increased conductance, permeability to large ions and loss of rectification (Lansky et al. 2023). TRPV3 can exist in a pentameric state which is in dynamic equilibrium with the canonical tetramer through membrane diffusive protomer exchange. The pentamer population increased upon diphenylboronic anhydride (DPBA) addition, an agonist that has been shown to induce TRPV3 pore dilation with a larger pore size (Lansky et al. 2023). TRPV3 is a candidate gene for the suri phenotype in the alpaca (Pallotti et al. 2024). Insights into thermosensation, channel modulation, and skin homeostasis involving TRPV3 have been reported (Lei and Tominaga 2024). The molecular basis of TRPV3 channel blockade by intracellular polyamines has been shown to involve spermine which interacts with the cytoplasmic entrance to the channel, from which spermine may permeate, or cause closure of the channel (Zhang et al. 2025). The TRPV3 pentamer is in a hyper-activated state with unique, highly permissive permeation properties (Lansky et al. 2025).
  Example: TRPV3 of Homo sapiens [Animals]
  Substrates: calcium(2+), sodium(1+), potassium(1+), inorganic cation
  Protein: TRPV3 (Q8NET8) - Transient receptor potential cation channel subfamily V member 3 - Homo sapiens (Human) - 7 TMS - Membrane / Multi-pass membrane protein
  Structures: 6H9J, 6HA6, 6MHO, 6MHS, 6MHV, 6MHW, 6MHX, 6OT2, 6OT5, 6UW4, 6UW6, 6UW8, 6UW9
  OMIM: 607066
  PMIDs: 12077606, 12077604, 18187866
  Pfam: PF00023

1.A.4.2.10  TRPV5 epithelial Ca2+ channel (ECaC1) (forms homo- and heterotetrameric channels with TRPV6; requires the S100A10-annexin 2 complex for routing to the plasma membrane) (Hoenderop et al., 2003; van de Graaf et al., 2003). The kidney maintains whole body calcium homoeostasis due to the reabsorption of Ca2+ filtered by the kidney glomerulus. TRPV5 regulates urinary Ca2+ excretion by mediating active Ca2+ reabsorption in the distal convoluted tubule of the kidney. The histidine kinase, nucleoside diphosphate kinase B (NDPK-B), activates TRPV5 channel activity and Ca2+ flux, and this activation requires histidine 711 in the carboxy terminal tail of TRPV5. In addition, the histidine phosphatase, protein histidine phosphatase 1 (PHPT1), inhibits NDPK-B activated TRPV5 (Cai et al. 2014). TRPV5 also transports cadmium (Cd2+). The L530R mutation is associated with recurrent kidney stones (Wang et al. 2017). May be stabilized by Mucin-1 (Muc1; P15941) (Al-Bataineh et al. 2017). TRPV5 inhibitors have been identified (Hughes et al. 2019). A modular and reusable model of epithelial transport in the proximal convoluted tubule of the kidney has appeared (Noroozbabaee et al. 2022). Only TrpV5 and TrpV6 are calcium selective, while others are general for inorganic cations, and an explanatory mechanism has been proposed (Ives et al. 2023). The structural basis for the activation of TRPV5 channels by long-chain acyl-Coenzyme-Ahas been elucidated (Lee et al. 2023).
  Example: TRPV5 of Homo sapiens (NP_062815) [Animals]
  Substrates: cadmium(2+), calcium(2+)
  Protein: TRPV5 (Q9NQA5) - Transient receptor potential cation channel subfamily V member 5 - Homo sapiens (Human) - 7 TMS - Apical cell membrane / Multi-pass membrane protein
  Structures: 5OEO
  OMIM: 606679
  PMIDs: 10945469, 11549322, 12690205
  Pfam: PF00023

1.A.4.2.11  TRPV6 epithelial Ca2+ channel (ECaC2) (forms homo- and heterotetrameric channels with TRPV5; requires the S100A10-annexin 2 complex for routing to the plasma membrane) (Hoenderop et al., 2003; van de Graaf et al., 2003). Epithelial TrpV6, but not TrpV5, is inhibited by the regulator of G-protein signaling 2 (RGS2; Q9JHX0; 211 aas) by direct binding (Schoeber et al., 2006). Calmodulin (CaM) positively affects TRPV6 activity upon Ca2+ binding to EF-hands 3 and 4, located in the high Ca2+ affinity CaM C-terminus (Lambers et al. 2004). Cyclophilin B is an accessory activating protein (Stumpf et al., 2008). The crystal structure of rat TRPV6 at 3.25 A resolution revealed shared and unique features compared with other TRP channels (Saotome et al. 2016). Intracellular domains engage in extensive interactions to form an intracellular 'skirt' involved in allosteric modulation. In the K+ channel-like transmembrane domain, Ca2+ selectivity is determined by direct coordination of Ca2+ by a ring of aspartate side chains in the selectivity filter (Saotome et al. 2016). Replacing Gly-516 within the cytosolic S4-S5 linker (conserved in all TRP channel proteins) by ser forces the channels into an open conformation, thereby enhancing constitutive Ca2+ entry and preventing inactivation (Hofmann et al. 2016). Tetrameric ion channels have either swapped or non-swapped arrangements of the S1-S4 and pore domains. Singh et al. 2017 showed that mutations in the transmembrane domain can result in conversion from a domain-swapped to the non-swapped fold. These results raise the possibility that a single ion channel subtype can fold into either arrangement in vivo, affecting its function in normal or disease states. Cryo-EM structures of human TRPV6 in the open and closed states shows that the channel selectivity filter adopts similar conformations in both states, consistent with its explicit role in ion permeation. The iris-like channel opening is accompanied by an alpha-to-pi-helical transition in the pore-lining transmembrane helix S6 at an alanine hinge just below the selectivity filter. As a result of this transition, the S6 helices bend and rotate, exposing different residues to the ion channel pore in the open and closed states (McGoldrick et al. 2017). TRPV6 is an epithelial Ca2+-selective channel associated with transient neonatal hyperparathyroidism (TNHP), an autosomal-recessive disease caused by TRPV6 mutations that affect maternal-fetal calcium transport (Suzuki et al. 2018). TRPV6 mediates calcium uptake in epithelia, and its expression increases in numerous types of cancer while inhibitors suppress tumor growth. Singh et al. 2018 presented crystal and cryo-EM structures of human and rat TRPV6 bound to 2-aminoethoxydiphenyl borate (2-APB), a TRPV6 inhibitor and modulator of numerous TRP channels. 2-APB binds to TRPV6 in a pocket formed by the cytoplasmic half of the S1-S4 transmembrane helix bundle. 2-APB induces TRPV6 channel closure by modulating protein-lipid interactions. The 2-APB binding site may be present in other members of vanilloid subfamily TRP channels. The crystal structure has been determined (see 30299652 and Yelshanskaya et al. 2020). Novel mutations in TRPV6 give rise to the spectrum of transient neonatal hyperparathyroidism (Suzuki et al. 2020). TRPV6) plays roles in calcium absorption in epithelia and bone and is involved in human diseases including vitamin-D deficiency, osteoporosis, and cancer. Cai et al. 2020 showed that the TRPV6 intramolecular S4-S5 linker to the C-terminal TRP helix (L/C) and N-terminal pre-S1 helix to TRP helix (N/C) interactions, mediated by Arg470:Trp593 and Trp321:Ile597 bonding, respectively, are autoinhibitory and are required for maintaining TRPV6 at basal states. Disruption of either interaction by mutations or blocking peptides activates TRPV6. The N/C interaction depends on the L/C interaction but not inversely. Three cationic residues in S5 or the C terminus are involved in binding PIP2 to suppress both interactions, thereby activating TRPV6 (Cai et al. 2020). The biochemistry and pathophysiology of TRPV6 calcium channels have been reviewed (Walker and Vuister 2023). The structure of human TRPV6 in complex with the plant-derived phytoestrogen genistein, extracted from Styphnolobium japonicum, inhibits cell invasion and metastasis of cancer cells. Cryo-EM combined with other techniques revealed that genistein binds in the intracellular half of the TRPV6 pore and acts as an ion channel blocker and gating modifier. Genistein binding to the open channel causes pore closure and a two-fold symmetrical conformational rearrangement in the S4-S5 and S6-TRP helix regions (Neuberger et al. 2023). TRPV6 is also inhibited by the phytocannabinoid tetrahydrocannabivarin (Neuberger et al. 2023).
  Example: TRPV6 of Homo sapiens (NP_071858) [Animals]
  Substrates: calcium(2+), inorganic cation
  Protein: TRPV6 (Q9H1D0) - Transient receptor potential cation channel subfamily V member 6 - Homo sapiens (Human) - 7 TMS - Cell membrane / Multi-pass membrane protein
  Structures: 6BO8, 6BO9, 6BOA, 6D7S, 6D7T, 6E2F
  OMIM: 606680
  PMIDs: 11097838, 11545681, 11549322, 11278579, 14702039, 12690205, 11248124, 15184369
  Pfam: PF00023, PF00520

1.A.4.2.12  Epithelial calcium channel, ECaC (Liao et al., 2007). Animals ECaC of Danio rerio (Q6JQN0)
  Substrates: calcium(2+)
  Protein: trpv6 (Q6JQN0) - ECAC aka Trpv6 - Danio rerio (Zebrafish) (Brachydanio rerio) - 7 TMS - Mitochondrion membrane / Multi-pass membrane protein
  PMIDs: 16651558
  Pfam: PF00023

1.A.4.2.13  TrpV1 of 839 aas and ~ 6 TMSs. Molecular determinants of vanilloid sensitivity have been examined (Gavva et al. 2004). Ligand-activated non-selective calcium permeant cation channel involved in detection of noxious chemical and thermal stimuli. TRPV1 channels are present in odontoblasts, suggesting that odontoblasts may directly respond to noxious stimuli such as a thermal-heat stimulus (Okumura et al. 2005). It may mediate proton influx and be involved in intracellular acidosis in nociceptive neurons. It is also involved in mediating inflammatory pain and hyperalgesia (Benemei et al. 2015). The 3.4 Å resolution structure shows that the overall fold is the same as for voltage-gated ion channels (TC# 1.A.1) (Liao et al. 2013). Capsaicin-induced apoptosis in glioma cells is mediated by TRPV1 (Amantini et al. 2007). Capsaicin binds to a pocket formed by the channel's TMSs, where it takes a ""tail-up, head-down"" configuration. Binding is mediated by both hydrogen bonds and van der Waals interactions. Upon binding, capsaicin stabilizes the open state of TRPV1 by ""pull-and-contact"" with the S4-S5 linker (Yang and Zheng 2017). Several protein kinases, including PKD1 (protein kinase D1), Cdk5 (cyclin-dependent kinase 5) and LIMK (LIM- motif containing kinase) regulate TRPV1 and inflammatory thermal hyperalgesia (Zhang and Wang 2017). TrpV1 and TrpA1 are inflammatory mediators causing cutaneous chronic itch in several diseases (Xie and Li 2018). The locations and characteristics of volatile general anesthetic binding sites in the transmembrane domain of TRPV1 have been examined (Jorgensen and Domene 2018). The TRPV1 ion channel is a neuronal sensor that plays an important role in nociception and neuropathic as well as inflammatory pain. In clinical trials, hyperthermia and thermo-hypoaesthesia are major side effects of TRPV1 antagonists (Damann et al. 2020). The TRPV1 ion channel is a polymodal sensor integrating stimuli from molecular modulators with temperature, pH and transmembrane potential. Temperature-dependent gating may constitute the molecular basis for its role in heat sensation and body temperature regulation. Damann et al. 2020 characterized the prototypic small molecule TRPV1 inhibitors GRT12360V and GRTE16523. The oxidizing reagent copper-o-phenanthroline is an open channel blocker of TRPV1 (Tousova et al. 2004). Lack of TRPV1 aggravates obesity-associated hypertension through the disturbance of mitochondrial Ca2+ homeostasis in brown adipose tissue (Li et al. 2022). Lipoic/Capsaicin-related amides are TRPV1 agonists endowed with protective properties against oxidative stress (Brizzi et al. 2022). Agonistic/antagonistic properties of lactones in food flavors on the sensory ion channels, TRPV1 and TRPA1 have been reviewed (Ogawa et al. 2022). TRPV1 channel modulators provide a prospective therapy for diabetic neuropathic pain (Liu et al. 2023). Drosophila appear to possess intricate pain sensitization and modulation mechanisms similar to those in mammals (Jang et al. 2023). Barbamide enhances the effect of the TRPV1 agonist capsaicin and enhanced store-operated calcium entry (SOCE) responses in mice after depletion of intracellular calcium (Hough et al. 2023). The safety and efficacy of topical ocular SAF312 (Libvatrep) in post-photorefractive keratectomy (PRK) pain, an inhibitor of TRPV1, has been evaluated (Thompson et al. 2023). Modulation of membrane trafficking of AQP5 in the lens in response to changes in zonular tension is mediated by TRPV1 (Petrova et al. 2023). The TRPV1 channel, in addition to being associated with pain, plays a role in immune regulation, and their dysregulation frequently affects the development of rheumatoid arthritis (Qu et al. 2023). Irreversible protein unfolding, which is generally thought to be destructive to physiological function, is essential to TRPV1 thermal transduction and, possibly, to other strongly temperature-dependent processes in biology (Mugo et al. 2023). Strong pathogenetic associations of TRPV1 with neurodegenerative diseases (NDs), in particular Alzheimer's disease (AD), Parkinson's disease (PD) and multiple sclerosis (MS) via regulating neuroinflammation have been forthcming. Therapeutic effects of TRPV1 agonists and antagoniststs on the treatment of AD and PD in animal models are emerging. Mugo et al. 2023 summarized the current understanding of TRPV1's effects and its agonists and antagonists as a therapeutic means in neurodegenerative diseases, and highlight future treatment strategies using natural TRPV1 agonists. Increased response in TrpV1(V527M) channels to protons and enhanced sensitization by arachidonic acid metabolite 12-hydroxyeicosatetraenoic acid (12-HETE), two inflammatory mediators released in the cornea after tissue damage, may contribute to the pathogenesis of corneal neuralgia after refractive surgery (Gualdani et al. 2024). TRPV1 alleviates APOE4-dependent microglial antigen presentation and T cell infiltration in Alzheimer's disease (Lu et al. 2024). Indole-2-carboxamide is an effective scaffold for the design of new TRPV1 agonists (Maramai et al. 2025). ST-6631, a novel TRPV1 agonist, ameliorates the swallowing reflex comparable to capsaicin in a dysphagia model (Miyauchi 2024). Licorice extract isoliquiritigenin increases cytosol calcium and induces apoptosis in colon cancer cells via TrpV1 (Wang et al. 2025). Pyrimidine piperazine ureas are μ-opioid and TRPV1 dual-target ligands for pain management (Wang et al. 2025). Vagal TRPV1+ sensory neurons protect against influenza virus infection by regulating lung myeloid cell dynamics (Almanzar et al. 2025). Phosphatidylinositol 4,5-bisphosphate (PIP2) is an essential modulator of TRP channels. It influences TRPV1, a pain receptor activated by a wide range of stimuli, including the binding of phospholipids, such as PIP2 (Espinoza-Arcos et al. 2025). The primary PIP2-binding site in TRPV1 is in a specific pocket composed of positively charged residues located predominantly within the proximal C-terminal region, and a conserved segment with positively charged amino acids, K431 and R432, situated at the beginning of TRPV1's S1 transmembrane domain. The K431A and R432A mutations reduce the frequency of PIP2 contacts. This pocket seems to play a role in facilitating the entry of PIP2 to the TRPV1 channel's primary binding site, and these conserved residues within the TRPV subfamily are also structurally conserved across other TRP subfamilies, such as TRPM and TRPC, a detail not evident from sequence alignment alone. Consequently, a structurally conserved peripheral PIP2-binding site is shared among the diverse members of the TRP family (Espinoza-Arcos et al. 2025).
  Example: TrpV1 of Homo sapiens [Animals]
  Substrates: calcium(2+), hydron, inorganic cation
  Protein: TRPV1 (Q8NER1) - Transient receptor potential cation channel subfamily V member 1 - Homo sapiens (Human) - 6 TMS - Cell junction / Multi-pass membrane protein
  Structures: 6L93

1.A.4.2.14  Epithelial calcium channel 2, ECaC2; TrpV6 of 719 aas and 6 TMSs. It displays all structural features typical for mammalian ECaCs including three ankyrin repeats, six transmembrane domains, and a putative pore region between TM V and TM VI (Qiu and Hogstrand 2004).
  Example: ECaC2 of Takifugu rubripes (Japanese pufferfish) (Fugu rubripes)
  Substrates: calcium(2+)
  Protein: trpv6 (H2TER5) - ANK_REP_REGION domain-containing protein - Takifugu rubripes (Japanese pufferfish) - 4 TMS

1.A.4.2.15  
  Substrates: inorganic cation
  Protein: pain (Q9W0Y6) - Transient receptor potential cation channel protein painless - Drosophila melanogaster (Fruit fly)

1.A.4.3.1  Olfactory, mechanosensitive channel. Forms a complex with Stim1 and Orai1 (TC# 1.A.52.1.1) which is required for SOC currents (Cheng et al., 2008) (most similar to 1.A.4.8.1, but both are most closely related to 1.A.4.2). Serves as a chemo-, osmo- and touch sensation receptor (Xiao and Xu 2009).
  Example: Olfactory channel of Caenorhabditis elegans [Animals]
  Substrates: calcium(2+)
  Protein: O17469 - OSM-9 aka B0212.5 - Caenorhabditis elegans - 7 TMS - Membrane / Multi-pass membrane protein
  PMIDs: 9334401, 9851916
  Pfam: PF00023, PF00520

1.A.4.3.2  The Nanchung (Nan) hearing ion channel; mediates hypo-osmotically activated Ca2+ influx in chordotonal neurons of insects (Kim et al., 2003). Nanchung is the "dry" humidity receptor, one of two hygrosensation receptors. These two transient receptor potential channels are needed for sensing humidity. The other is Water witch (Wtrw), involved in detecting moist air. Neurons associated with specialized sensory hairs in the third segment of the antenna express these channels, and neurons expressing Wtrw and Nan project to central nervous system regions associated with mechanosensation. Construction of the hygrosensing system with opposing receptors may allow an organism to very sensitively detect changes in environmental humidity (Liu et al. 2007). Two commercial insecticides, pymetrozine and pyrifluquinazon, target the heteromeric TRPV ion channel complex which is specifically expressed in the chordotonal organ neurons in Drosophila species and may play roles in male-specific behavior (Mao et al. 2018).
  Example: Nan of Drosophila melanogaster (833 aas; Q9VUD5) [Animals]
  Substrates: calcium(2+)
  Protein: nan (Q9VUD5) - Nan aka CG5842-PA - Drosophila melanogaster (Fruit fly) - 8 TMS - Membrane / Multi-pass membrane protein
  PMIDs: 12537572, 10731132, 12819662
  Pfam: PF00520

1.A.4.3.3  TrpV-type Osm-2 (OSM2) chemo-, osmo- and touch sensation receptor channel (Xiao and Xu 2009). It is also called OCR-2. To survive, C. elegans depends on sensing soluble chemicals with transmembrane proteins (TPs) in the cilia of its chemosensory neurons. Cilia rely on intraflagellar transport (IFT) to facilitate the distribution of cargo, such as TPs, along the ciliary axoneme (van Krugten et al. 2022). IFT and diffusion in ciliary dynamics contribute to ciliary signal transduction and chemosensing.
  Example: Osm-2 of Caenorhabditis elegans [Animals]
  Substrates: calcium(2+)
  Protein: ocr-2 (O61220) - Protein OCR-2 - Caenorhabditis elegans - 5 TMS

1.A.4.3.4  TRP channel homologue of 1240 aas
  Example: TRP channel homologue of Ectocarpus siliculosus [Brown algae]
  Substrates: calcium(2+)
  Protein: D8LH97 - Ankyrin Repeat Transient Receptor Potential Channel - Ectocarpus siliculosus (Brown alga) - 6 TMS

1.A.4.3.5  TRP channel homologue of 1724 aas
  Example: TRP channel homologue of Ectocarpus siliculosus (Brown alga) [Stramenopiles]
  Substrates: calcium(2+)
  Protein: D8LH99 - Ankyrin Repeat Transient Receptor Potential Channel - Ectocarpus siliculosus (Brown alga) - 11 TMS

1.A.4.3.6  INACTIVE of 1123 aas and 6 probable TMSs between residues 380 and 660. The sensory ciliary function underlying hearing in the adult fly requires an active maintenance program which involves DmIFT88 and at least two of its signalling transmembrane cargoes, DmGucy2d and Inactive.
  Example: Inactive of Drosophila melanogaster (fruit fly)
  Protein: NP_572353.1 - inactive - Drosophila melanogaster - 5 TMS

1.A.4.4.1  Vacuolar, voltage-dependent cation-selective, Ca2+-activated channel, YVC1. (Yeast vacuolar conductance protein 1; also called TrpY1; Yor088w) (Chang et al., 2009). Activated by stretch to release vacuolar Ca2+ into the cytoplasm upon osmotic upshock (Zhou et al. 2005). (Also activated by glucose, indole and other aromatic compounds (Haynes et al., 2008; Groppi et al. 2011)). Glutathione activates by reversible glutathionylation of specific cysteyl residues in YVC1 (Chandel et al. 2016). Channel activity is activated by cytoplasmic Ca2+ and inhibited by vacuolar lumen Ca2+, and two residues, D401 and D405, are involved in Ca2+ sensing in the lumen (Amini et al. 2018). The cryoEM structure of TRPY1 at 3.1 Å resolution in a closed state has been determined (Ahmed et al. 2021). The structure, despite containing an evolutionarily conserved and archetypical transmembrane domain, reveals distinctive structural folds for the cytosolic N and C termini compared with other eukaryotic TRP channels. An inhibitory phosphatidylinositol 3-phosphate (PI(3)P) lipid-binding site, along with two Ca2+-binding sites were identified: a cytosolic site, implicated in channel activation, and a vacuolar lumen site, implicated in inhibition. TRPY1 channel modulation by lipids and Ca2+ have been revealed, and the molecular evolution of TRP channels has been suggested (Ahmed et al. 2021).
  Example: YVC1 or TrpY1 (Yor088w) of Saccharomyces cerevisiae (Q12324) [Yeast]
  Substrates: calcium(2+), inorganic cation
  Protein: YVC1 (Q12324) - Calcium channel YVC1 - Saccharomyces cerevisiae (strain ATCC 204508 / S288c) (Baker's yeast) - 9 TMS - Vacuole membrane / Multi-pass membrane protein
  PMIDs: 11427713, 9200815, 9169874, 11781332, 12748633, 14562106, 16847258, 18407956

1.A.4.4.2  Yvc1 or TrpY2 of 678 aas and 9 apparent TMSs. It has the same mechanosenstivity as does the S. cereviseae ortholog (Zhou et al. 2005). 45% identical to the latter protein.
  Example: Yvc1 of Kluyveromyces lactis
  Substrates: inorganic cation
  Protein: QEU59629 - QEU59629.1 Yvc1 - Kluyveromyces lactis - 9 TMS

1.A.4.4.3  Yvc-1, Yvc1 or TrpY3 of 676 aas and 9 apparent TMSs. It has the same mechanosensitive properties of the S. cerevisiae ortholog with TC# 1.A.4.4.1 (Zhou et al. 2005). 57% identical to the latter protein.
  Example: TrpY3 of Candida albicans
  Substrates: inorganic cation
  Protein: EEQ47301 - EEQ47301.1 conserved hypothetical protein - Candida albicans WO-1 - 9 TMS

1.A.4.5.1  Mg2+-selective channel/kinase-1; Mg2+-ATP-regulated divalent cation channel, LTRPC7, TRPM7, or TRP-PLIK, of 1862 aas. Bradykinin regulates TRPM7 and its downstream target annexin-1 through a phospholipase C-dependent, protein kinase C-dependent and c-Src-dependent pathway that is cAMP-independent; effects are mediated through the bradykinin type 2 receptor (Callera et al. 2009). TRPM7 is a Mg2+ sensor and transducer of signaling pathways during stressful environmental conditions. Its kinase can act on its own in chromatin remodeling processes, but TRPM6's kinase activity regulates intracellular trafficking of TRPM7 and TRPM7-dependent cell growth (Cabezas-Bratesco et al. 2015). Syndecans (proteoglycans) regulate TRPC channels to control cytosolic calcium equilibria and consequent cell behavior. In fibroblasts, ligand interactions with heparan sulfate of syndecan-4 recruit cytoplasmic protein kinase C to target serine714 of TRPC7 with subsequent control of the cytoskeleton and the myofibroblast phenotype (Gopal et al. 2015). May be associated with melanocytic tumors. Phenanthrenes, naltriben derivatives, are stimulatory agonist of the TRPM7 channel (Liu et al. 2016). TRP7 ion channels regulate magnesium homeostasis in vascular smooth muscle cells, and its activity is positively regulated by aldosterone and angiotensin II (He et al. 2005). TRPM7 plays an important role in cellular Ca2+, Zn2+ and Mg2+ homeostasis. The protein is abundantly expressed in ameloblasts and, in the absence of TRPM7, dental enamel is hypomineralized. A role of TRPM7 channels in Ca2+ transport during amelogenesis is likely as it serves both as a modulator of Orai-dependent Ca2+ uptake and as an independent Ca2+ entry pathway, sensitive to pH (Kádár et al. 2021). Recurrent hemiplegic migraine attacks are accompanied by intractable hypomagnesemia due to a de novo TRPM7 gene variant (Lei et al. 2022). TrpM6 is palmitoylated on the C terminal side of its Trp domain, and palmitoylation controls ion channel activity of TrpM7; TrpM7 trafficking is also dependant on its palmitoylation (Gao et al. 2022). The TRPM7-A931T mutation, located in the S3 segment at the interface with the transmembrane region S4, generates an omega current that carries Na+ influx under physiological conditions. A931T produces hyperexcitability and a sustained Na+ influx in trigeminal ganglion neurons that may underlie pain in this kindred with trigeminal neuralgia (Gualdani et al. 2022). In addition to ion homeostasis, TrpM7 functions in hypomagnesemia, mitochondrial activities, and inflammation (Liu and Dudley 2023). TRPM7 regulates glioma cells' stemness through STAT3. Guo et al. 2023 showed that FOSL1 (271 aas) a cytoplasmic protein with Uniprot acc# P15407) is a response gene for TRPM7 and serves as an oncogene to promote glioma proliferation and invasion. They also showed that TRPM7 transactivates the FOSL1 gene through STAT3 and enhances glioma stemness (Guo et al. 2023). Expression profiling has identified TRPM7 and HER2 as potential targets for the combined treatment of cancer cells (Egawa et al. 2024). Knockdown of circ-Gatad1 alleviates LPS induced HK2 cell injury via targeting miR-22-3p/TRPM7 axis in septic acute kidney (Zhang et al. 2024).
  Example: Channel-kinase-1 (LTRPC7 or TRPM7) of Homo sapiens [Animals]
  Substrates: calcium(2+), magnesium(2+), zinc(2+)
  Protein: TRPM7 (Q96QT4) - Transient receptor potential cation channel subfamily M member 7 - Homo sapiens (Human) - 8 TMS - Membrane / Multi-pass membrane protein
  OMIM: 105500, 605692
  PMIDs: 11385574, 14594813, 14702039, 15489334, 12887921, 15485879, 14976260, 18669648, 19413330, 16051700, 17344846
  Pfam: PF02816, PF00520

1.A.4.5.2  Melastatin 1 or transient receptor potential melastatin-1 (TRPM1; LTRPC1, MLSN, MLSN1) (a non-selective, Ca2+-permeable cation channel, implicated in cell death (Wilkinson et al., 2008). Required for dim light vision. Purified TRPM1 is mostly dimeric. The three-dimensional structure of TRPM1 dimers is characterized by a small putative transmembrane domain and a larger domain with a hollow cavity (Agosto et al. 2014). Since dimers are not likely to be functional ion channels, the authors suggested that additional partner subunits participate in forming the transduction channel required for dim light vision and the ON pathway. The N-terminal region of TRPM1 (residues L242 to E344) regulates activity by direct interaction by the S100A1 calcium-binding protein (TC# 8.A.81) (Jirku et al. 2016). TRPM1 is required for synaptic transmission between photoreceptors and the ON subtype of bipolar cells (Agosto et al. 2018). Abnormal levels occur in plasma neuron-derived extracellular vesicles of early schizophrenia and other neurodevelopmental diseases (Goetzl et al. 2022).
  Example: Melastatin 1 of Homo sapiens [Animals]
  Substrates: calcium(2+)
  Protein: TRPM1 (Q7Z4N2) - Transient receptor potential cation channel subfamily M member 1 - Homo sapiens (Human) - 9 TMS - Cell membrane / Multi-pass membrane protein
  OMIM: 603576
  PMIDs: 9806836, 16572171, 9537257, 11112417, 11535825, 17081983
  Pfam: PF00520

1.A.4.5.3  MLSN1- and TRP-related MTR1 (TrpM5; LTRPC5) of 1165 aas and 6 TMSs. Associated with the Beckman-Wiedemann Syndrum and causes a predisposition for neoplasia (Prawitt et al. 2000). Involved in taste to bitter, sweet and umami, but not absolutely required for these. Thus, TrpM5-dependent and TrpM5-independent pathways underlie bitter, sweet, and umami tastes (Damak et al. 2006). It plays a role in insulin secretion. It and phospholipase C-β2 colocalize in taste receptor cells of zebrafish (Yoshida et al. 2007). It is a voltage-modulated, Ca2+-activated, monovalent cation (Na+, K+, Cs+) channel (VCAM) that mediates transient membrane depolarization. It is blocked by extracellular acidification but activated by arachidonic acid (Prawitt et al. 2003). The cryoEM structure of TrpM5 in Zebrafish is known (See TC# 1.A.4.5.14).
  Example: MTR1 of Homo sapiens [Animals]
  Substrates: sodium(1+), potassium(1+), caesium(1+)
  Protein: TRPM5 (Q9NZQ8) - Transient receptor potential cation channel subfamily M member 5 - Homo sapiens (Human) - 8 TMS - Cell membrane / Multi-pass membrane protein
  OMIM: 604600
  PMIDs: 10607831, 16554811, 15489334, 14634208, 17081983

1.A.4.5.4  Intracellular Ca2+-activated nonselective monovalent cation (Na+ and K+) channel (non-permeable to Ca2+), TRPM4b, involved in inherited cardiac arrhythmia syndromes (Amarouch and El Hilaly 2020). It interacts with the TRPC3 channel and suppresses store-operated Ca+ entry (Park et al., 2008). Contributes to the mammalian atrial action potential (Simard et al. 2013). TRPM4 is widely expressed and is associated with a variety of cardiovascular disorders. Autzen et al. 2018 presented two structures of full-length human TRPM4 embedded in lipid nanodiscs at ~3-angstrom resolution, as determined by single-particle cryo-electron microscopy. These structures, with and without calcium bound, reveal the general architecture for this major subfamily of TRP channels and a well-defined calcium-binding site within the intracellular side of the S1-S4 domain. The structures correspond to two distinct closed states. Calcium binding induces conformational changes that likely prime the channel for voltage-dependent opening (Autzen et al. 2018). TRPM4 functions as a limiting factor for antigen evoked calcium rise in connective tissue type mast cells, and concurrent translocation of TRPM4 into the plasma membrane is part of this mechanism (Rixecker et al. 2016). Gain-of-function mutations in the TRPM4 activation gate caused progressive symmetric erythrokeratoderma (Wang et al. 2018). Substitution of the 4 residue motif, EPGF, with other amino acids reduced cation binding affinity. Analysis of the human TRPM4 structure indicated that EPGF is located externally to the channel pore (Wei et al. 2022).
  Example: TRPM4b of Homo sapiens [Animals]
  Substrates: sodium(1+), potassium(1+)
  Protein: TRPM4 (Q8TD43) - Transient receptor potential cation channel subfamily M member 4 - Homo sapiens (Human) - 5 TMS - Cell membrane / Multi-pass membrane protein
  Structures: 5WP6, 6BQR, 6BQV, 6BWI
  OMIM: 606936
  PMIDs: 11535825, 12015988, 12842017, 12799367, 14702039, 15489334, 15472118, 15121803, 15331675, 14758478, 15550671, 15590641, 15845551, 16186107, 16806463, 16424899, 16777713, 16407466
  Pfam: PF00520